Proposed mechanism for the CD8+-cell-mediated suppression of HIV-1 replication
CD8+ Lymphocytes Suppress Human Immunodeficiency Virus 1 Replication by Secreting Type I Interferons. M. Scott Killian, et al. J Interferon Cytokine Res. 2013 Nov;33(11):632-645. PMC3814821, F8

Proposed mechanism for the CD8+-cell-mediated suppression of HIV-1 replication. Illustrated is a model for the CD8+ cell noncytotoxic anti-HIV response (CNAR). Upon recognition of a cognate antigen presented in the context of HLA class I by HIV-1-infected CD4+ T cells, a signal is transduced via the T cell receptor (TCR) complex on memory CD8+ T cells (Killian and others ) that elicit the secretion of type I IFN. The secreted IFN binds to the IFN receptor (IFNAR2) on the CD4+ target cell, and the subsequent interaction with IFNAR1 activates the JAK/STAT pathway and promotes the phosphorylation of STAT1 and STAT3. This activity induces the upregulation of multiple IFN-responsive genes, including 2′,5′-oligoadenylate synthetase (OAS) and ribonuclease L (RNase L), which can have downstream inhibitory effects on HIV-1 transcription and virus replication.

Text mining of the figure suggests these Homo sapiens genes: CD27, CCR7, CD4, IFNAR2, RNASEL, RNASE1, IFNAR1
